Schematic representation of the proposed mechanistic link between AE, insulin resistance, and lipotoxicity in PCOS, and (b) graphical representation of the major human androgen biosynthesis pathways
AKR1C3-Mediated Adipose Androgen Generation Drives Lipotoxicity in Women With Polycystic Ovary Syndrome. Michael W. O’Reilly, et al. J Clin Endocrinol Metab. 2017 Sep 1;102(9):3327-3339. PMC5587066, Figure 6

(a) Schematic representation of the proposed mechanistic link between AE, insulin resistance, and lipotoxicity in PCOS, and (b) graphical representation of the major human androgen biosynthesis pathways. AKR1C3 plays a central gatekeeping role in androgen activation in the classic androgen synthesis pathway and the alternative (backdoor) pathway to 5α-DHT and the 11-oxygenated androgen synthesis pathway. Active androgens capable of activating the androgen receptor highlighted in blue boxes and white font.

Candidate Homo sapiens genes, from OCR of the figure and alias matching: FBN1, AKR1C3, CD36
